Pathway figure: Following myocardial ischemic injury, MSCs-EVs can effectively promote cardiac angiogenesis, accelerate the repair process of cardiomyocytes, and provide robust protection for cardiomyocytes
Paper: Cross-organ protection of MSC-derived extracellular vesicles in ischemia-reperfusion injury: angiogenic synergy in kidney, brain, and heart. Zhuhong Lai, et al. Front Cardiovasc Med. 2025;12(NA). PMC12403218, F1
Possible Homo sapiens genes, matched automatically to the figure's text: MIR132, MIR1246, MIR497, MALAT1, PTEN, ADAMTS16, EGF, EFNA3, SUFU, PRSS23, COL4A1

Caption: Following myocardial ischemic injury, MSCs-EVs can effectively promote cardiac angiogenesis, accelerate the repair process of cardiomyocytes, and provide robust protection for cardiomyocytes. (1) BMSCs-EVs not only act directly on cardiac stem cells but also release a variety of key microRNAs (including miR-132, miR-210, miR-29b-3p, miR-126, miR-221-3p, and miR-21a-5p). By precisely regulating important signaling pathways and effectors such as ADAMTS6, PTEN/PI3K/Akt, and VEGF, they significantly promote angiogenesis, protect cardiomyocytes from damage, and effectively prevent the occurrence of ventricular remodeling. (2) hUC-MSCs-EVs can facilitate angiogenesis and protect cardiomyocytes by releasing miRNAs such as miR-214, miR-423-5p, miR-210-3p, miR-223, and miR-1246. These miRNAs regulate signaling pathways and factors including EGF/PI3K/Akt, SUFU, EFNA3, and PRSS23. (3) ADSCs-EVs exert their cardioprotective and pro-angiogenic effects by releasing miR-205 and miR-31, which modulate the FIH1/HIF-1α and VEGF pathways. (4) hPSC-CVPCs enhance the release of miR-497 through the action of MALAT1, thereby protecting cardiomyocytes and stimulating angiogenesis. (5) hMSCs release miR-543 to downregulate COL4A1, thereby promoting angiogenesis. Created using BioRender.com
